Class: G protein-coupled receptor

Ligands:
Endogenous: CCL25 [CCL25] (agonist, full agonist, selective; human)
[125I]CCL25 (human) (agonist, full agonist; human)
vercirnon (allosteric modulator, antagonist, selective; pIC50 8.2; human; PMID 20660125)
compound 24 [PMID: 26987013 ] (antagonist; pKi 8.2; human; PMID 26987013)

Target: CCR9
Family: Chemokine receptors
Genes: human CCR9; mouse Ccr9; rat Ccr9